Organism: Mus musculus
Source: CORUM
Cell line: livers of C57BL/6 mice
Purification: coimmunoprecipitation
Reference: PMID 19122674

Subunits (4):
- Akt1 (Akt serine/threonine kinase 1): RAC-alpha serine/threonine-protein kinase
- Arrb2 (arrestin, beta 2): Beta-arrestin-2
- Insr (insulin receptor): Insulin receptor
- Src (src proto-oncogene, non-receptor tyrosine kinase): Neuronal proto-oncogene tyrosine-protein kinase Src

Complex: Insr-Arrb2-Akt-Src complex, insulin induced
Insulin stimulates the formation of a new beta-arrestin-2 signal complex, in which beta-arrestin-2 scaffolds Akt and Src to insulin receptor.
Synonyms: Insulin receptor subunit beta-Arrb2-Akt-Src complex
Functions: protein kinase B signaling; response to insulin; insulin receptor signaling pathway; glucose homeostasis
Disease: Loss or dysfunction of beta-arrestin-2 results in deficiency of this signal complexand disturbance of insulin signalling in vivo, thereby contributing to the development of insulin resistance and progression of type 2 diabetes.
